# Cilazapril Metabolism Pathway (SMP0000592, PW000568)

Organism: Homo sapiens
Category: Drug Metabolism

## Summary
Cilazapril (trade name: Dynorm, Inhibace, Vascace) belongs to the class of drugs known as angiotensin-converting enzyme (ACE) inhibitors and is used primarily to lower high blood pressure (hypertension). This drug can also be used in the treatment of congestive heart failure and type II diabetes. Cilazapril is a prodrug which, following oral administration, undergoes biotransformation in vivo into its active form cilazaprilat via cleavage of its ester group by the liver. Angiotensin-converting enzyme (ACE) is a component of the body's renin–angiotensin–aldosterone system (RAAS) and cleaves inactive angiotensin I into the active vasoconstrictor angiotensin II. ACE (or kininase II) also degrades the potent vasodilator bradykinin. Consequently, ACE inhibitors decrease angiotensin II concentrations and increase bradykinin concentrations resulting in blood vessel dilation and thereby lowering blood pressure.

## Proteins
Angiotensin-converting enzyme (ACE, P12821)

## Metabolites
Cilazapril; Cilazaprilat

## Steps
1. Cilazapril => Cilazaprilat
2. Transport: Cilazaprilat => Cilazaprilat

## Regulation
Inhibition (-): Angiotensin-converting enzyme (ACE); Cilazaprilat; Cilazaprilat inhibition of ACE

## Linked pathways
Cilazaprilat inhibition of ACE

## References
PMID 1712267, PMID 1649623, PMID 10769174, PMID 10969042